# mmu-miR-1941-3p

Organism: Mus musculus
Source: miRTarBase
Content: experimentally tested microRNA to target interactions; genes are those of the organism named

Weak evidence from HITS-CLIP, PMID 21258322 (4):
- Grap2 (GRB2-related adaptor protein 2)
- Atpaf1 (ATP synthase mitochondrial F1 complex assembly factor 1)
- Zfhx3 (zinc finger homeobox 3)
- Trim2 (tripartite motif-containing 2)

Weak evidence from HITS-CLIP, PMID 23142080 (3):
Abhd18, Cd99l2, Man1a2

Weak evidence from HITS-CLIP, PMID 25083871 (8):
Zbtb44, Creb5, Btn1a1, Tmem64, Wnt3, Wwp1, Trappc13, Zfp867
